Data on one enzyme class from the literature (BRENDA) (part 4 of 4)
Reaction: acyl-CoA + acetyl-CoA = CoA + 3-oxoacyl-CoA

Renaturation:
- in situ renaturation of the enzyme from the SDS-polyacrylamide gel, after solubilization, SDS removal and denaturation with 6 M guanidine hydrochloride, overview; Thermus thermophilus [Pantazaki 2005]

Application:
- agriculture (a single nucleotide substitution, a T to C transition located in the 3' untranslated region of the ACAA2 gene is significantly associated with total lactation production and milk protein percentage, with respective additive effects of 6.81 kg and -0.05%. A significant dominance effect of 0.46 kg is detected for milk fat yield. Homozygous TT and heterozygous CT animals exhibit higher milk yield compared with homozygous CC animals. mRNA expression of the ACAA2 gene from TT animals is 2.8- and 11.8fold higher in liver and mammary gland, respectively. The T allele is expressed at an average of 18% more compared with the C allele in the udder of randomly selected ewes); Ovis aries [Miltiadou 2017]
- medicine (3-ketoacyl coenzyme-A thiolase inhibition could be a treatment for patients with heart failure); Homo sapiens [Fragasso 2007]
- medicine (mutation in the thiolase gene causes severe health problems, such as ketoacidic attacks at the age of six months followed by severe retardation); Saccharomyces cerevisiae [Mathieu 1994]
- synthesis (engineering of Escherichia coli for direct and modulated biosynthesis of poly(3-hydroxybutyrate-co-3-hydroxyvalerate) copolymer. An Escherichia coli strain with an activated sleeping beauty mutase (Sbm) operon is used to generate propionyl-CoA as a precursor. Two acetyl-CoA moieties or acetyl-CoA and propionyl-CoA are condensed to form acetoacetyl-CoA and 3-ketovaleryl-CoA, respectively, by functional expression of beta-ketothiolases from Cupriavidus necator (i.e. PhaA and BktB). The resulting thioester intermediates are channeled into the polyhydroxyalkanoate biosynthetic pathway through functional expression of acetoacetyl-CoA reductase (PhaB) for thioester reduction and PHA synthase (PhaC) for subsequent polymerization. High-level poly(3-hydroxybutyrate-co-3-hydroxyvalerate) copolymer production ranging from 3 to 19 mol%, can be achieved); Cupriavidus necator [Srirangan 2016]

Enzyme: EC 2.3.1.16: acetyl-CoA C-acyltransferase.
Names used:
- 2-enoyl-CoA hydratase/3-hydroxyacyl-CoA dehydrogenase/3-oxoacyl-CoA thiolase; Homo sapiens [Middleton 1994]
- 3-KAT; Homo sapiens [Fragasso 2007]
- 3-ketoacyl coenzyme-A thiolase; Homo sapiens [Fragasso 2007]
- 3-ketoacyl-CoA thiolase; Glycine max, Mus musculus, Rattus norvegicus, Cricetulus griseus, Arabidopsis thaliana, Leptosphaeria maculans [Kim 2003, Chevillard 2004, Zeng 2004, Yamashita 2006, Ito 2005, Sundaramoorthy 2006, Elliott 2006]
- 3-oxoadipyl-CoA/3-oxo-5,6-dehydrosuberyl-CoA thiolase; Pseudomonas sp. [Teufel 2010]
- ACAA2; Ovis aries [Miltiadou 2017]
- acyl-CoA-thiolase; Pseudomonas citronellolis [Forster-Fromme 2010]
- beta-ketothiolase; Thermus thermophilus, Pseudomonas sp., Cupriavidus necator [Pantazaki 2005, Teufel 2010, Srirangan 2016]
- BktB; Cupriavidus necator [Srirangan 2016]
- ELo1; Lobosphaera incisa [Iskandarov 2009]
- Elovl-5; Rattus norvegicus [Green 2010]
- Elovl-6; Rattus norvegicus [Green 2010]
- ELOVL5; Mus musculus [Qin 2009]
- Elovl6; Homo sapiens [Sasaki 2009, Nagase 2009]
- enoyl-coenzyme A (CoA) hydratase/3-hydroxyacyl-CoA dehydrogenase/3-ketoacyl-CoA thiolase trifunctional protein; Rattus norvegicus [Uchida 1992]
- FadA; Escherichia coli [Sah-Teli 2020]
- fatty acid elongase 5; Mus musculus [Qin 2009]
- KAT; Arabidopsis thaliana [Sundaramoorthy 2006]
- KAT-1; Caenorhabditis elegans [Berdichevsky 2010]
- KAT2; Arabidopsis thaliana, Helianthus annuus [Pye 2010, Jiang 2011]
- ketoacyl thiolase; Triticum aestivum [Chen 2020]
- LOC123139876 (locis name); Triticum aestivum [Chen 2020]
- mitochondrial 3-ketoacyl-CoA thiolase; Homo sapiens [Kiema 2014]
- PaaJ; Pseudomonas sp. [Teufel 2010]
- PUFA elongase; Lobosphaera incisa [Iskandarov 2009]
- SCPx; Spodoptera littoralis [Takeuchi 2004]
- sterol carrier protein 2/3-oxoacyl-CoA thiolase; Spodoptera littoralis [Takeuchi 2004]
- TFE-beta subunit; Escherichia coli [Sah-Teli 2020]
- Thb; Mus musculus [Fidaleo 2011]
- TraesCS6B02G432600; Triticum aestivum [Chen 2020]

References:
[Middleton 1994] Middleton, B. The mitochondrial long-chain trifunctional enzyme: 2-enoyl-CoA hydratase, 3-hydroxyacyl-CoA dehydrogenase and 3-oxoacyl-CoA thiolase (1994), Biochem. Soc. Trans., 22, 427-431.
[Uchida 1992] Uchida, Y.; Izai, K.; Orii, T.; Hashimoto, T. Novel fatty acid beta-oxidation enzymes in rat liver mitochondria. II. Purification and properties of enoyl-coenzyme A (CoA) hydratase/3-hydroxyacyl-CoA dehydrogenase/3-ketoacyl-CoA thiolase trifunctional protein (1992), J. Biol. Chem., 267, 1034-1041.
[Mathieu 1994] Mathieu, M.; Zeelen, J.P.; Pauptit, R.A.; Erdmann, R.; Kunau, W.H.; Wierenga, R.K. The 2.8 ANG. crystal structure of peroxisomal 3-ketoacyl-CoA thiolase of Saccharomyces cerevisiae: a five-layered alpha,beta,alpha,beta,alpha structure constructed from two core domains of identical topology (1994), Structure, 2, 797-808.
[Kim 2003] Kim, J.H.; Park, A.K.; Cho, W.H.; Oh, S.; Lee, S.I.; Kim, H.Y. A cDNA encoding 3-ketoacyl-CoA thiolase of soybean and its expression in Escherichia coli (2003), Agric. Chem. Biotechnol., 46, 87-91.
[Takeuchi 2004] Takeuchi, H.; Chen, J.H.; Jenkins, J.R.; Bun-Ya, M.; Turner, P.C.; Rees, H.H. Characterization of a sterol carrier protein 2/3-oxoacyl-CoA thiolase from the cotton leafworm (Spodoptera littoralis): a lepidopteran mechanism closer to that in mammals than that in dipterans (2004), Biochem. J., 382, 93-100.
[Chevillard 2004] Chevillard, G.; Clemencet, M.C.; Etienne, P.; Martin, P.; Pineau, T.; Latruffe, N.; Nicolas-Frances, V. Molecular cloning, gene structure and expression profile of two mouse peroxisomal 3-ketoacyl-CoA thiolase genes (2004), BMC Biochem., 5, 3.
[Zeng 2004] Zeng, J.; Li, D. Expression and purification of His-tagged rat mitochondrial 3-ketoacyl-CoA thiolase wild-type and His352 mutant proteins (2004), Protein Expr. Purif., 35, 320-326.
[Yamashita 2006] Yamashita, H.; Itsuki, A.; Kimoto, M.; Hiemori, M.; Tsuji, H. Acetate generation in rat liver mitochondria: acetyl-CoA hydrolase activity is demonstrated by 3-ketoacyl-CoA thiolase (2006), Biochim. Biophys. Acta, 1761, 17-23.
[Ito 2005] Ito, R.; Morita, M.; Takahashi, N.; Shimozawa, N.; Usuda, N.; Imanaka, T.; Ito, M. Identification of Pex5pM, and retarded maturation of 3-ketoacyl-CoA thiolase and acyl-CoA Oxidase in CHO cells expressing mutant Pex5p isoforms (2005), J. Biochem., 138, 781-790.
[Sundaramoorthy 2006] Sundaramoorthy, R.; Micossi, E.; Alphey, M.S.; Germain, V.; Bryce, J.H.; Smith, S.M.; Leonard, G.A.; Hunter, W.N. The crystal structure of a plant 3-ketoacyl-CoA thiolase reveals the potential for redox control of peroxisomal fatty acid beta-oxidation (2006), J. Mol. Biol., 359, 347-357.
[Pantazaki 2005] Pantazaki, A.A.; Ioannou, A.K.; Kyriakidis, D.A. A thermostable beta-ketothiolase of polyhydroxyalkanoates (PHAs) in Thermus thermophilus: purification and biochemical properties (2005), Mol. Cell. Biochem., 269, 27-36.
[Elliott 2006] Elliott, C.E.; Howlett, B.J. Overexpression of a 3-ketoacyl-CoA thiolase in Leptosphaeria maculans causes reduced pathogenicity on Brassica napus (2006), Mol. Plant Microbe Interact., 19, 588-596.
[Fragasso 2007] Fragasso, G.; Spoladore, R.; Cuko, A.; Palloshi, A. Modulation of fatty acids oxidation in heart failure by selective pharmacological inhibition of 3-ketoacyl coenzyme-A thiolase (2007), Curr. Clin. Pharmacol., 2, 190-196.
[Qin 2009] Qin, Y.; Dalen, K.T.; Gustafsson, J.A.; Nebb, H.I. Regulation of hepatic fatty acid elongase 5 by LXRalpha-SREBP-1c (2009), Biochim. Biophys. Acta, 1791, 140-147.
[Sasaki 2009] Sasaki, T.; Nagase, T.; Takahashi, T.; Nagumo, A.; Shimamura, K.; Miyamoto, Y.; Kitazawa, H.; Kanesaka, M.; Yoshimoto, R.; Aragane, K.; Tokita, S.; Sato, N. Synthesis and evaluation of a novel 2-azabicyclo[2.2.2]octane class of long chain fatty acid elongase 6 (ELOVL6) inhibitors (2009), Bioorg. Med. Chem., 17, 5639-5647.
[Green 2010] Green, C.D.; Ozguden-Akkoc, C.G.; Wang, Y.; Jump, D.B.; Olson, L.K. Role of fatty acid elongases in determination of de novo synthesized monounsaturated fatty acid species (2010), J. Lipid Res., 51, 1871-1877.
[Nagase 2009] Nagase, T.; Takahashi, T.; Sasaki, T.; Nagumo, A.; Shimamura, K.; Miyamoto, Y.; Kitazawa, H.; Kanesaka, M.; Yoshimoto, R.; Aragane, K.; Tokita, S.; Sato, N. Synthesis and biological evaluation of a novel 3-sulfonyl-8-azabicyclo[3.2.1]octane class of long chain fatty acid elongase 6 (ELOVL6) inhibitors (2009), J. Med. Chem., 52, 4111-4114.
[Iskandarov 2009] Iskandarov, U.; Khozin-Goldberg, I.; Ofir, R.; Cohen, Z. Cloning and characterization of the 6 polyunsaturated fatty acid elongase from the green microalga Parietochloris incisa (2009), Lipids, 44, 545-554.
[Teufel 2010] Teufel, R.; Mascaraque, V.; Ismail, W.; Voss, M.; Perera, J.; Eisenreich, W.; Haehnel, W.; Fuchs, G. Bacterial phenylalanine and phenylacetate catabolic pathway revealed (2010), Proc. Natl. Acad. Sci. USA, 107, 14390-14395.
[Forster-Fromme 2010] Forster-Fromme, K.; Jendrossek, D. Catabolism of citronellol and related acyclic terpenoids in pseudomonads (2010), Appl. Microbiol. Biotechnol., 87, 859-869.
[Fidaleo 2011] Fidaleo, M.; Arnauld, S.; Clemencet, M.C.; Chevillard, G.; Royer, M.C.; De Bruycker, M.; Wanders, R.J.; Athias, A.; Gresti, J.; Clouet, P.; Degrace, P.; Kersten, S.; Espeel, M.; Latruffe, N.; Nicolas-Frances, V.; Mandard, S. A role for the peroxisomal 3-ketoacyl-CoA thiolase B enzyme in the control of PPAR?-mediated upregulation of SREBP-2 target genes in the liver (2011), Biochimie, 93, 876-891.
[Pye 2010] Pye, V.E.; Christensen, C.E.; Dyer, J.H.; Arent, S.; Henriksen, A. Peroxisomal plant 3-ketoacyl-CoA thiolase structure and activity are regulated by a sensitive redox switch (2010), J. Biol. Chem., 285, 24078-24088.
[Jiang 2011] Jiang, T.; Zhang, X.F.; Wang, X.F.; Zhang, D.P. Arabidopsis 3-ketoacyl-CoA thiolase-2 (KAT2), an enzyme of fatty acid beta-oxidation, is involved in ABA signal transduction (2011), Plant Cell Physiol., 52, 528-538.
[Berdichevsky 2010] Berdichevsky, A.; Nedelcu, S.; Boulias, K.; Bishop, N.A.; Guarente, L.; Horvitz, H.R. 3-Ketoacyl thiolase delays aging of Caenorhabditis elegans and is required for lifespan extension mediated by sir-2.1 (2010), Proc. Natl. Acad. Sci. USA, 107, 18927-18932.
[Kiema 2014] Kiema, T.R.; Harijan, R.K.; Strozyk, M.; Fukao, T.; Alexson, S.E.; Wierenga, R.K. The crystal structure of human mitochondrial 3-ketoacyl-CoA thiolase (T1): insight into the reaction mechanism of its thiolase and thioesterase activities (2014), Acta Crystallogr. Sect. D, 70, 3212-3225.
[Miltiadou 2017] Miltiadou, D.; Hager-Theodorides, A.L.; Symeou, S.; Constantinou, C.; Psifidi, A.; Banos, G.; Tzamaloukas, O. Variants in the 3 untranslated region of the ovine acetyl-coenzyme A acyltransferase 2 gene are associated with dairy traits and exhibit differential allelic expression (2017), J. Dairy Sci., 100, 6285-6297 .
[Sah-Teli 2020] Sah-Teli, S.; Hynönen, M.; Sulu, R.; Dalwani, S.; Schmitz, W.; Wierenga, R.; Venkatesan, R. Insights into the stability and substrate specificity of the E. coli aerobic beta-oxidation trifunctional enzyme complex (2020), J. Struct. Biol., 210, 107494 .
[Srirangan 2016] Srirangan, K.; Liu, X.; Tran, T.T.; Charles, T.C.; Moo-Young, M.; Chou, C.P. Engineering of Escherichia coli for direct and modulated biosynthesis of poly(3-hydroxybutyrate-co-3-hydroxyvalerate) copolymer using unrelated carbon sources (2016), Sci. Rep., 6, 36470 .
[Chen 2020] Chen, Y.; Yan, Y.; Wu, T.T.; Zhang, G.L.; Yin, H.; Chen, W.; Wang, S.; Chang, F.; Gou, J.Y. Cloning of wheat keto-acyl thiolase 2B reveals a role of jasmonic acid in grain weight determination (2020), Nat. Commun., 11, 6266.